Dimethylallyl diphosphate biosynthesis in Dictyoglomus thermophilum (strain ATCC 35947 / DSM 3960 / H-6-12)

Class: Isoprenoid biosynthesis

Sub-pathway: dimethylallyl diphosphate from (2E)-4-hydroxy-3-methylbutenyl diphosphate
Step 1 of 1: 4-hydroxy-3-methylbut-2-enyl diphosphate reductase, gene ispH (DICTH_1030), UniProt B5YEC2, EC 1.17.7.4
  isopentenyl diphosphate + 2 oxidized [2Fe-2S]-[ferredoxin] + H2O = (2E)-4-hydroxy-3-methylbut-2-enyl diphosphate + 2 reduced [2Fe-2S]-[ferredoxin] + 2 H(+) [RHEA:24488]
  dimethylallyl diphosphate + 2 oxidized [2Fe-2S]-[ferredoxin] + H2O = (2E)-4-hydroxy-3-methylbut-2-enyl diphosphate + 2 reduced [2Fe-2S]-[ferredoxin] + 2 H(+) [RHEA:24825]
  Cofactors: [4Fe-4S] cluster
  Evidence for the pathway: by sequence model
